typhoid toxin secretion A
KEGG ortholog K22918
Symbol: ttsA

## Modules
* Salmonella enterica pathogenicity signature, typhoid toxin (M00856)
